Reaction: AH2 + 3-Oxo-Delta1-steroid = A + 3-Oxo-5beta-steroid
Not balanced or not checked.
Compounds:
- AH2 (MNXM1102421; seedM:cpd11610)
- 3-Oxo-Delta1-steroid (MNXM728768; keggC:C02941), C19H28O, charge 0, SMILES CC12CCCC1C1CCC3CC(=O)C=CC3(C)C1CC2
- A (MNXM35; chebi:13193), H4*, charge 0, SMILES [H][*]([H])([H])[H]
- 3-Oxo-5beta-steroid (MNXM725953; keggC:C02797), C19H30O, charge 0, SMILES CC12CCCC1C1CC[C@@H]3CC(=O)CCC3(C)C1CC2

The same reaction in each source database:
- ModelSEED: 3-Oxo-5beta-steroid + A = 3-Oxo-delta1-steroid + AH2

Names: 3-Oxosteroid:(acceptor) delta1-oxidoreductase; R03748; 3-oxosteroid 1-dehydrogenase
EC numbers: 1.3.99.4 (3-oxosteroid 1-dehydrogenase)
Source identifiers: ModelSEED rxn15423
MetaNetX MNXR173348
